GGT3P (Homo sapiens): relations recorded in HumanCyc
These relations were computed from reaction records, so a cited paper may support only one of the underlying steps.

GGT3P catalyses a step that follows the step catalysed by ESD [PMID 4436331]; ETHE1 [PMID 19136963, 23144459]; GSR [PMID 923580, 4448168]; GSS [PMID 7646467]; HAGH; N6AMT1 [PMID 21193388]; OAT [PMID 6819292]; TRMT112 [PMID 21193388]; TST [PMID 25225291].
GGT3P catalyses a step that precedes the step catalysed by CNDP2 [PMID 9080, 19463, 2573352, 8813074, 12473676, 17924658 and 4 more]; GGCT [PMID 18515354].
GGT3P controls consumption of (2S,4S)-hypoglycin A; glutathionate(1-).
GGT3P controls production of L-cysteinylglycine zwitterion [PMID 9080, 19463, 2573352, 8813074, 17924658, 18357469 and 2 more]; hypoglycin B.